One subsystem of iEK1008, a genome-scale metabolic model of Mycobacterium tuberculosis H37Rv: 5 reactions and 5 genes.

1. Myo Inositol 1 phosphate synthase, EC 5.5.1.4
   D-Glucose 6-phosphate => 1D-myo-Inositol 1-phosphate  (cytosol)
   Genes: ino1 [Rv0046c]

2. Myo-inositol 1-phosphatase, EC 3.1.3.25
   H2O + 1D-myo-Inositol 1-phosphate => Myo-Inositol + Phosphate  (cytosol)
   Genes: impA [Rv1604] or cysQ [Rv2131c] or suhB [Rv2701c]

3. 1D-myo-inositol-3-phosphate lyase (isomerizing), EC 5.5.1.4
   D-Glucose 6-phosphate <=> 1D-myo-Inositol 3-phosphate  (cytosol)
   Genes: ino1 [Rv0046c]

4. 1D-myo-Inositol 3-phosphate phosphohydrolase, EC 3.1.3.25
   H2O + 1D-myo-Inositol 3-phosphate => Myo-Inositol + Phosphate  (cytosol)
   Genes: impA [Rv1604] or cysQ [Rv2131c] or suhB [Rv2701c]

5. MNXR61204
   H+ + 1D-myo-Inositol 3-phosphate + UDP-N-acetyl-D-glucosamine => 1-O-(2-Acetamido-2-deoxy-alpha-D-glucopyranosyl)-1D-myo-inositol 3-phosphate + UDP  (cytosol)
   Genes: mshA [Rv0486]

Genes: ino1, impA, cysQ, suhB, mshA

Subsystem: Inositol phosphate metabolism